Loprazolam mesilate
KEGG drug D08145
Also called: Loprazolam mesylate; Loprazolam methanesulfonate; Havlane (TN)

Properties:
  Formula: C23H21ClN6O3. CH4SO3
  Exact mass: 560.1245
  Mol weight: 561.01

Efficacy:
  Sedative-hypnotic

Pathways of the targets:
  Neuroactive ligand-receptor interaction (hsa04080)
  GABAergic synapse (hsa04727)

Class:
  Neuropsychiatric agent
  DG01835  Benzodiazepine sedative-hypnotics
  DG01567  GABA-A receptor agonist

Classification:
  Anatomical Therapeutic Chemical (ATC) classification > N NERVOUS SYSTEM > N05 PSYCHOLEPTICS > N05C HYPNOTICS AND SEDATIVES > N05CD Benzodiazepine derivatives > N05CD11 Loprazolam
  Drug groups > Neuropsychiatric agent > DG01835  Benzodiazepine sedative-hypnotics > DG00921  Loprazolam
  Drug groups > Neuropsychiatric agent > DG01567  GABA-A receptor agonist > DG00921  Loprazolam
  Target-based classification of drugs > Ion channels > Ligand-gated ion channels > GABA (ionotropic) > GABR

Comment:
  Benzodiazepine derivative
  ATC code: N05CD11
  Chemical structure group: DG00921

Cross-references:
  CAS: 70111-54-5
  PubChem: 96024835
  LigandBox: D08145
  NIKKAJI: J646.822E
